Pathway: L-threonine biosynthesis
Organism: Pyrococcus furiosus (strain ATCC 43587 / DSM 3638 / JCM 8422 / Vc1)

Class: Amino-acid biosynthesis

Sub-pathway: L-threonine from L-aspartate
Step 4 of 5: Homoserine kinase, gene thrB (PF1054), UniProt Q8U1Z9, EC 2.7.1.39
  L-homoserine + ATP = O-phospho-L-homoserine + ADP + H(+) [RHEA:13985]
  Location: Cytoplasm
  Function: Catalyzes the ATP-dependent phosphorylation of L-homoserine to L-homoserine phosphate.
  Evidence for the pathway: by sequence model
